PDIA5 (protein disulfide isomerase family A, member 5)
Signalling relations curated in SPIKE. Organism: Homo sapiens.

- Upstream: MYC activates (+) PDIA5 by transcription regulation. MYC putative target genes [Zeller 2006, PMID 17093053]
- Interacts with: UBQLN4 (IP) [PMID 16713569]